A compound

## Properties
- Formula: C30H44O7
- Exact mass: 516.3087
- Mol weight: 516.66

## Classification
- Lipids > ST  Sterol lipids > ST01 Sterols > ST0101 Cholesterol and derivatives
- Phytochemical compounds > Terpenoids > Triterpenoids (C30) > Cucurbitanes

The compound described above: Cucurbitacin L
KEGG compound C08802

## Cross-references
- CAS: 1110-02-7
- PubChem: 10995
- ChEBI: 3949
- LIPIDMAPS: LMST01010112
- KNApSAcK: C00031750
- NIKKAJI: J7.258C
